AMP biosynthesis via salvage pathway in Salmonella heidelberg (strain SL476)

Class: Purine metabolism

Sub-pathway: AMP from ADP
Step 1 of 1: Adenylate kinase, gene adk (SeHA_C0593), UniProt B4T9I1, EC 2.7.4.3
  AMP + ATP = 2 ADP [RHEA:12973]
  Location: Cytoplasm
  Evidence for the pathway: by sequence model

Sub-pathway: AMP from adenine
Step 1 of 1: Adenine phosphoribosyltransferase, gene apt (SeHA_C0587), UniProt B4T9H6, EC 2.4.2.7
  AMP + diphosphate = 5-phospho-alpha-D-ribose 1-diphosphate + adenine [RHEA:16609]
  Location: Cytoplasm
  Function: Catalyzes a salvage reaction resulting in the formation of AMP, that is energically less costly than de novo synthesis.
  Evidence for the pathway: by sequence model
